Relations of Homo sapiens MIR505 in Comparative Toxicogenomics Database, through Pathway Commons

MIR505 is affected by benzo[a]pyrene [PMID 27901495]; chenodeoxycholic acid [PMID 27174168]; hydrogen peroxide [PMID 26339600]; paracetamol [PMID 22285215, 27397436, 28545106].